SR 144528
Bos taurus, Comparative Toxicogenomics Database, MeSH C110630

Effects on cell and tissue processes:
- SR 144528 inhibits the reaction [[Dronabinol affects embryo development] which results in decreased embryonic cleavage], in Oocytes (PMID 35295104)
